Pathway: Flavonoid metabolism
Organism: Gentiana triflora (Clustered gentian)

Class: Flavonoid metabolism

Member: Isovitexin/isoorientin synthase UF6CGT1, gene UF6CGT1, UniProt A0A0B6VIJ5, EC 2.4.1.-
  apigenin + UDP-alpha-D-glucose => isovitexin + UDP + H(+) [RHEA:78787] PMID:25479084, PMID:31399929
  luteolin + UDP-alpha-D-glucose => isoorientin + UDP + H(+) [RHEA:78783] PMID:25479084, PMID:31399929
  Regulation: Inhibited by Hg(2+), Zn(2+), Fe(3+), Co(2+), Cu(2+), Al(3+) and Fe(2+) (PubMed:31399929). Slightly enhanced by low concentration of DMSO (below 3 percent), but gradually inhibited by higher concentrations (PubMed:31399929). Requires UDP to be active, but slightly inhibited by UDP in a dose-dependent manner when concentration is higher than 0.32 mM (PubMed:31399929). Activated by sucrose in a dose-dependent manner (PubMed:31399929).
  Evidence for the pathway: experimental (PMID:25479084, PMID:31399929)
